Scgb1b27 (MGI:MGI:87862)
GO-CAM causal activity model. Organism: Mus musculus.

Annotated activities:
- Scgb1b27 has no recorded biological process [no data found: GO_REF:0000015]
- Scgb1b27 has steroid binding [physical interaction: PMID 9673774]
Other statements:
- Scgb1b27 (located in cytoplasm (part of seminiferous tubule; part of Sertoli cell)) [direct assay: PMID 14998910]
- Scgb1b27 (located in extracellular region (part of saliva)) [direct assay: PMID 3778428]
- Scgb1b27 (located in extracellular region) [author statement supported by traceable reference: PMID 9099004]